Branched metabolism of arginine
The mechanism of opiorphin-induced experimental priapism in rats involves activation of the polyamine synthetic pathway. Nirmala Devi Kanika, et al. Am J Physiol Cell Physiol. 2009 Oct;297(4):C916-C927. PMC2770744, Fig. 7

Branched metabolism of arginine. Activation of the polyamine pathway leads to similar biochemical conditions to eNOS−/− mice that have excessive erectile responses, similar to priapism seen in human patients. The thicker arrows represent the “channeling” of arginine into polyamine synthesis which occurs with intracorporal injection of plasmids expressing opiorphins.

Text mining of the figure suggests these Homo sapiens genes: NOS3, NOS1, NOS2, CASP14
